1-deoxy-D-xylulose 5-phosphate biosynthesis in Bacillus cytotoxicus (strain DSM 22905 / CIP 110041 / 391-98 / NVH 391-98)

Class: Metabolic intermediate biosynthesis

Sub-pathway: 1-deoxy-D-xylulose 5-phosphate from D-glyceraldehyde 3-phosphate and pyruvate
Step 1 of 1: 1-deoxy-D-xylulose-5-phosphate synthase, gene dxs (Bcer98_2870), UniProt A7GSJ5, EC 2.2.1.7
  D-glyceraldehyde 3-phosphate + pyruvate + H(+) = 1-deoxy-D-xylulose 5-phosphate + CO2 [RHEA:12605]
  Cofactors: Mg(2+), thiamine diphosphate
  Evidence for the pathway: by sequence model
